Gene list: GAETA_ALLOPOLYPLOID/PARENT-MIX5250_COMMONVAR_UP
Species: Arabidopsis thaliana
Database: PlantGSEA
Description: Up-regulated genes that were nonadditively expressed in allopolyploid line 1200 relative to the 1:1 parent mix--parentmix_5250_FDR_CommonVar (Dataset S5 PubmedID:19274085)
Collection: Literature

Genes (405):
PIT1, GRF9, scpl20, ATG18H, GGT3, AT3G01890, AT1G72340, AT4G03420, AT1G29270, TS1, AT1G12790, bHLH115, AT2G33845, SMU2, AT3G23600, AT1G16000, AT1G61450, AT4G11680, AT5G22450, ACBP6, CDC5, HRGP1, WRKY59, AT5G46930, emb2386,
AT5G28350, GR-RBP2, AT2G32560, emb2739, EMB3144, TOPP1, FAF4, AT1G33480, AT1G55390, LAX1, AT5G10020, AT3G02160, CSLD3, AT5G50830, sks18, TOC75-IV, PAD2, AT5G38710, AT3G15200, AT1G70620, AT3G29580, TPK1, AT5G37730, AT2G32710, HESO1,
AT1G71000, EMB2795, AT1G46912, ATM2, CYP707A4, AT3G29830, SCI1, AT1G20540, AT1G37020, IRT1, AT1G66220, EDA30, AT1G23680, AT5G22590, HSFA2, AT1G49640, AT3G06390, RALFL4, POP1, AT4G32900, AtCDC48B, CIPK7, AT3G03000, ERO2, AT4G09780,
SPI, AT4G36180, AAC2, AT3G51540, AFB4, LBD37, AT4G25690, AT5G22860, PMT5, ZFP6, TPP, RTFL16, EIF3E, AT4G16040, AT5G04000, SAL2, FUT11, COR47, JMT, AT5G67550, GAPCP-2, GSA2, AT2G02770, CPL3, AT2G35310,
AT3G05670, APD1, CARAB-AK-LYS, AT4G29240, AT5G23870, PPR596, AT4G13540, AT2G36680, ERF1, ABCB15, AT3G06320, AT4G15240, AT5G59390, AT1G02060, AT5G38650, AT3G21300, AT1G46336, AT2G18110, AT1G06210, AT2G19680, DOR, AT5G47660, DDB1B, UBQ5, AT3G19790,
AT1G50870, EDF3, PYRB, SIP1;2, AT4G04090, HIT3, AT5G57480, PME1, MES10, HOS3-1, AT4G26600, AT1G14220, AT3G54250, AT1G34560, AT5G65950, RS41, AT5G05510, GAS41, AT3G54120, AT4G34660, AT4G16400, NAM, AT4G11630, AT1G75090, AT2G20420,
AT1G43040, AT1G59550, PMEI1, AT1G22660, AT4G38050, AT3G59260, AT3G18420, AT4G20820, RAD5, AGD5, AT3G01820, AT4G21105, AT2G41450, AT3G33530, AT5G07340, AT4G14020, AT1G71300, AT1G56130, AGL14, AT2G42930, La2, PDIL1-1, AT5G01260, AT3G61270, AT5G23390,
AT2G45610, AT4G33730, CYP705A5, AT5G25280, AT5G53610, AT3G54680, AT5G09430, IQD1, SUVH1, AT5G51680, MYB119, DFC, CYCA3;1, HSF4, AT4G32930, FRS6, AT3G10200, ALMT1, AT5G22810, ZAT11, AT5G04910, DJ1F, XCP1, AT3G27550, AT5G62350,
PPOX, AT2G21640, AT4G35140, AT1G19400, SAUR29, FUT6, AT5G38720, AT4G12500, QUL2, AT1G04945, AT4G32140, AT3G62940, cpHsc70-1, SYP124, ARF22, AT1G69020, AT4G29970, AT5G65380, AT4G33550, SPS2F, AT4G03630, AT5G51380, AT3G27540, OCT3, AT4G26040,
YAB5, CKS, AT4G34600, EIF4G, AT5G66270, SNX2b, IQD6, AT4G26800, AT1G28190, AT3G54910, AT3G13940, RAT5, AT3G29190, AT1G75290, CLE9, PAP13, AT1G67390, AT1G65050, AT3G20360, AT2G21190, UBC33, SWEET6, TRXF1, PIP5K1, GPAT6,
UMAMIT6, HEMB1, AT5G22600, AT3G01326, ASG5, AT1G28020, ERD14, PDF1.4, FLA7, OTP51, AT3G58410, AT5G10040, AT5G09910, KEA3, ADC2, ALDH6B2, GONST1, AT5G12920, AT5G46920, MYB96, AT1G17990, AT4G13650, AT5G05010, AT1G19740, AT4G29490,
AT4G15450, ZYP1a, TBL1, AT4G33770, CYP78A9, AT5G42670, TZP, UMAMIT17, AT2G10930, CLC-F, CHX20, AT4G05170, AT3G18600, HSD1, PGL4, AT5G11990, AT1G24440, AT5G52430, AT2G27900, AT4G16540, AT4G14270, BCE2, AT5G22920, AT2G26270, AT5G07710,
CML41, AT4G12690, FAP1, AT3G51360, AT2G13900, NRT1.1, PBP1, BCAT-2, AT4G03450, TT4, AT3G60540, AT5G27260, PSBO2, AT5G47700, PRA1.G1, AT5G02440, LURP1, AT1G61420, COBL10, TLP18.3, AT3G62960, AT1G24620, DSK2, AT1G05370, AT5G55600,
AT4G39300, AT1G27090, TH1, MEE4, EDA35, AT2G28200, AT5G17160, AT4G10210, SCL1, ATBET12, ACS, AT1G50650, ACHT5, AT5G52180, CCC1, AT4G03000, AT5G45350, AT3G02640, HSD3, AT1G55070, TET9, FBR12, ACBP1, PnsL4, CCA1,
AT2G36160, AT3G26390, CYP72A11, AT5G10990, TAR1, AT1G28630, AT3G18280, AT1G29630, CSY3, MRE11, AT1G11630, NAC067, KCO6, AT1G48090, AT1G47610, NPY4, SR1, MSL4, AT3G45900, CYP96A3, RABG1, AT2G05310, AT5G23400, AT1G71490, AT5G16680,
UMAMIT46, AT5G65900, J2, CPK7, UGT73C1, PP2CG1, PPa5, AT4G14050, ANX1, PAE2, CPL2, CAX2, GolS3, AT3G44180, AT4G19470, CPK26, AT3G23270, FKGP, AT1G09470, AT4G02720, AT4G21580, AT1G15330, LOX5, EIF3B-2, HTB1,
EX1, IQD16, AT3G12620, AT3G46220, AT3G47965
